Hesperidin
Drosophila melanogaster, Comparative Toxicogenomics Database, MeSH D006569

Interactions in context:
- Hesperidin inhibits the reaction [1-Methyl-4-phenyl-1,2,3,6-tetrahydropyridine results in decreased activity of ACHE protein] (PMID 38423185)
- Hesperidin inhibits the reaction [ferrous sulfate results in increased activity of ACHE protein] (PMID 29191452)
- Hesperidin inhibits the reaction [1-Methyl-4-phenyl-1,2,3,6-tetrahydropyridine results in decreased activity of CAT protein] (PMID 38423185)
- Hesperidin inhibits the reaction [ferrous sulfate results in decreased activity of CAT protein] (PMID 29191452)
- Hesperidin inhibits the reaction [1-Methyl-4-phenyl-1,2,3,6-tetrahydropyridine results in increased expression of CNC mRNA] (PMID 38423185)
- Hesperidin inhibits the reaction [1-Methyl-4-phenyl-1,2,3,6-tetrahydropyridine results in increased expression of KEAP1 mRNA] (PMID 38423185)
- Hesperidin inhibits the reaction [1-Methyl-4-phenyl-1,2,3,6-tetrahydropyridine results in decreased expression of PLE protein] (PMID 38423185)
- Hesperidin inhibits the reaction [1-Methyl-4-phenyl-1,2,3,6-tetrahydropyridine results in increased expression of PLE mRNA] (PMID 38423185)

Effects on cell and tissue processes:
- Hesperidin inhibits the reaction [ferrous sulfate results in decreased cell population proliferation] (PMID 29191452)
- Hesperidin affects determination of adult lifespan (PMID 38423185)
- Hesperidin inhibits the reaction [1-Methyl-4-phenyl-1,2,3,6-tetrahydropyridine affects determination of adult lifespan] (PMID 38423185)
- Hesperidin inhibits the reaction [ferrous sulfate results in decreased dopamine biosynthetic process], in Head (PMID 29191452)
- Hesperidin inhibits the reaction [1-Methyl-4-phenyl-1,2,3,6-tetrahydropyridine results in decreased generation of precursor metabolites and energy], in Body Regions (PMID 38423185)
- Hesperidin inhibits the reaction [1-Methyl-4-phenyl-1,2,3,6-tetrahydropyridine results in decreased glutathione transferase activity], in Body Regions (PMID 38423185)
- Hesperidin inhibits the reaction [ferrous sulfate results in decreased glutathione transferase activity] (PMID 29191452)
- Hesperidin affects hydrogen peroxide metabolic process, in Body Regions (PMID 38423185)
- [Hesperidin affects hydrogen peroxide metabolic process] which results in decreased abundance of Hydrogen Peroxide, in Body Regions (PMID 38423185)
- Hesperidin inhibits the reaction [[1-Methyl-4-phenyl-1,2,3,6-tetrahydropyridine affects hydrogen peroxide metabolic process] which results in increased abundance of Hydrogen Peroxide], in Body Regions (PMID 38423185)
- Hesperidin inhibits the reaction [ferrous sulfate results in increased lipid catabolic process] (PMID 29191452)
- Hesperidin inhibits the reaction [[1-Methyl-4-phenyl-1,2,3,6-tetrahydropyridine results in increased lipid oxidation] which results in increased abundance of Thiobarbituric Acid Reactive Substances], in Body Regions (PMID 38423185)
- Hesperidin inhibits the reaction [ferrous sulfate affects locomotion involved in locomotory behavior] (PMID 29191452)
- Hesperidin inhibits the reaction [1-Methyl-4-phenyl-1,2,3,6-tetrahydropyridine results in increased monoamine oxidase activity], in Body Regions (PMID 38423185)
- Hesperidin inhibits the reaction [1-Methyl-4-phenyl-1,2,3,6-tetrahydropyridine results in decreased negative gravitaxis] (PMID 38423185)
- Hesperidin affects nitric oxide metabolic process, in Body Regions (PMID 38423185)
- [Hesperidin affects nitric oxide metabolic process] which results in decreased abundance of Nitric Oxide, in Body Regions (PMID 38423185)
- Hesperidin inhibits the reaction [[1-Methyl-4-phenyl-1,2,3,6-tetrahydropyridine affects nitric oxide metabolic process] which results in increased abundance of Nitric Oxide], in Body Regions (PMID 38423185)
- Hesperidin inhibits the reaction [1-Methyl-4-phenyl-1,2,3,6-tetrahydropyridine results in decreased organism emergence from protective structure] (PMID 38423185)
- Hesperidin inhibits the reaction [1-Methyl-4-phenyl-1,2,3,6-tetrahydropyridine results in increased protein oxidation], in Body Regions (PMID 38423185)
- Hesperidin inhibits the reaction [ferrous sulfate results in increased protein oxidation] (PMID 29191452)
- Hesperidin inhibits the reaction [ferrous sulfate results in increased reactive oxygen species biosynthetic process] (PMID 29191452)
- Hesperidin inhibits the reaction [ferrous sulfate results in decreased superoxide dismutase activity] (PMID 29191452)
